MNXR105359: (S)-Methylmalonate semialdehyde:oxygen oxidoreductase Valine, leucine and isoleucine degradation

Reaction: methylmalonate (MNXM1572) + H(+) (MNXM1) + H2O2 (MNXM732620) = 2-methyl-3-oxopropanoate (MNXM305) + O2 (MNXM735438) + H2O (WATER)
Mass and charge balanced.
Compounds:
- methylmalonate (MNXM1572; chebi:17453), C4H4O4, charge -2, SMILES CC(C(=O)[O-])C(=O)[O-]
- H(+) (MNXM1; mnx:PROTON), H, charge 1, SMILES [H+]
- H2O2 (MNXM732620; chebi:16240), H2O2, charge 0, SMILES [H]OO[H]
- 2-methyl-3-oxopropanoate (MNXM305; chebi:57700), C4H5O3, charge -1, SMILES CC(C=O)C(=O)[O-]
- O2 (MNXM735438; chebi:15379), O2, charge 0, SMILES O=O
- H2O (WATER; mnx:WATER), H2O, charge 0, SMILES [H]O[H]
EC numbers: 1.2.3.1 (aldehyde oxidase)

The same reaction in each source database:
- BiGG r0644 ((S)-Methylmalonate semialdehyde:oxygen oxidoreductase Valine, leucine and isoleucine degradation): H+ + Hydrogen peroxide + Methylmalonate = H2O H2O + O2 O2 + 2-Methyl-3-oxopropanoate
- ModelSEED rxn11475 ((S)-Methylmalonate semialdehyde:oxygen oxidoreductase; R03871): H2O2 + H+ + Methylmalonate = H2O + O2 + 3-Oxo-2-methylpropanoate
- ModelSEED rxn31920 ((S)-Methylmalonate semialdehyde:oxygen oxidoreductase; rxn781_v): H2O + O2 + 3-Oxo-2-methylpropanoate = H2O2 + H+ + Methylmalonate
- ModelSEED rxn31922 ((S)-Methylmalonate semialdehyde:oxygen oxidoreductase; rxn781_p): H2O + O2 + 3-Oxo-2-methylpropanoate = H2O2 + H+ + Methylmalonate
- ModelSEED rxn31928 ((S)-Methylmalonate semialdehyde:oxygen oxidoreductase; rxn781_r): H2O + O2 + 3-Oxo-2-methylpropanoate = H2O2 + H+ + Methylmalonate
- ModelSEED rxn31931 ((S)-Methylmalonate semialdehyde:oxygen oxidoreductase; rxn781_m): H2O + O2 + 3-Oxo-2-methylpropanoate = H2O2 + H+ + Methylmalonate
- VMH r0644: Hydrogen peroxide + h + Methylmalonate => Water + O2 + 2-methyl-3-oxopropanoate
